Possible Homo sapiens genes, matched automatically to the figure's text: WWC2, FRMD6, RASSF6, NF2, AJUBA, RASSF5, RASSF4, RASSF1, RASSF2, MST1, LATS2, LATS1, TEAD1, TEAD2, TEAD4, TEAD3, CDH1

Caption: Hippo pathway upstream modulation. Upstream modulators in the blue field regulate Hippo core kinases in the green field, namely MST (mammalian STE20-like protein kinase) 1-2 and LATS (large tumor suppressor) 1-2 []. Once phosphorylated, these kinases inhibit YAP (Yes1-associated protein)/TAZ (transcriptional co-activator with PDZ-binding motif) nuclear translocation through serine-phosphorylation, ensuring cytoplasmic compartmentalization and promoting degradation mechanisms. The Hippo pathway induces an onco-protective signal by impairing antiapoptotic and cell proliferation-related genes transcription by the final effectors. G-protein coupled receptors with Gs promote LATS1-2 activation, while other coupling-type mechanisms promote actin cytoskeleton dynamics that impair Hippo kinases activity []. The Ras-association domain family (RASSF) proteins generally promote Hippo kinases phosphorylation and activation, while phosphatase promotes the opposite. Other upstream modulators such as FRMD6/WWC1-2/NF2 complex activate Hippo kinases in response to cytomechanical response. Ajuba inactivates MST1-2 and LATS1-2 when it is up-regulated [,], while apicobasal cell polarity control complexes, such as the Scribble complex, have been proved to display a tumor-suppressive role [].
Paper: Repurposing of Drugs Targeting YAP-TEAD Functions. Gian Marco Elisi, et al. Cancers (Basel). 2018 Sep;10(9):329. PMC6162436, Figure 1
Pathway figure: Hippo pathway upstream modulation
